One subsystem of Published model iJS747, a genome-scale metabolic model of Geobacter sulfurreducens PCA: 15 reactions and 20 genes.
The model file names no subsystems; reactions are grouped by the subsystem or pathway that their identifiers have in BiGG, VMH, KEGG or MetaCyc, so a group may be only a fragment of its pathway.

1. anthranilate phosphoribosyltransferase, EC 2.4.2.18
   anth + prpp -> ppi + pran  (cytoplasm)
   Genes: GSU2381

2. 3-dehydroquinate synthase, EC 4.2.3.4
   2dda7p -> 3dhq + pi  (cytoplasm)
   Genes: GSU2025

3. indole-3-glycerol-phosphate synthase, EC 4.1.1.48
   2cpr5p + h -> 3ig3p + co2 + h2o  (cytoplasm)
   Genes: GSU2380

4. tryptophan synthase (indoleglycerol phosphate), EC 4.2.1.20
   3ig3p + ser-L -> g3p + h2o + trp-L  (cytoplasm)
   Genes: GSU2379 and GSU2371

5. indolepyruvate ferredoxin oxidoreductase
   coa + 2 fdox + indpyr <-> co2 + 2 fdred + h + indaccoa  (cytoplasm)
   Genes: (GSU2052 and GSU2053) or (GSU1739 and GSU1738)

6. indolepyruvate ferredoxin oxidoreductase (phenylpyvurate)
   coa + 2 fdox + phpyr <-> co2 + 2 fdred + h + phaccoa  (cytoplasm)
   Genes: (GSU2052 and GSU2053) or (GSU1739 and GSU1738)

7. indolepyruvate ferredoxin oxidoreductase (hydroxyphenylpyvurate)
   34hpp + coa + 2 fdox <-> 4hphaccoa + co2 + 2 fdred + h  (cytoplasm)
   Genes: (GSU2052 and GSU2053) or (GSU1739 and GSU1738)

8. phenylalanine transaminase, EC 2.6.1.1, 2.6.1.5, 2.6.1.57
   akg + phe-L <-> glu-L + phpyr  (cytoplasm)
   Genes: GSU0084 or GSU1061 or GSU1242 or GSU3099 or GSU0162

9. tyrosine transaminase, EC 2.6.1.1, 2.6.1.5, 2.6.1.57
   akg + tyr-L <-> 34hpp + glu-L  (cytoplasm)
   Genes: GSU0084 or GSU1061 or GSU1242 or GSU3099 or GSU0162

10. shikimate kinase, EC 2.7.1.71
   atp + skm -> adp + h + skm5p  (cytoplasm)
   Genes: GSU2026

11. 3-phosphoshikimate 1-carboxyvinyltransferase, EC 2.5.1.19
   pep + skm5p <-> 3psme + pi  (cytoplasm)
   Genes: GSU2606

12. chorismate synthase, EC 4.2.3.5
   3psme -> chor + pi  (cytoplasm)
   Genes: GSU2027

13. chorismate mutase, EC 5.4.99.5
   chor -> pphn  (cytoplasm)
   Genes: GSU2608 or GSU1828

14. prephenate dehydrogenase, EC 1.3.1.12
   nad + pphn -> 34hpp + co2 + nadh  (cytoplasm)
   Genes: GSU2607

15. prephenate dehydratase, EC 4.2.1.51, 4.2.1.91
   h + pphn -> co2 + h2o + phpyr  (cytoplasm)
   Genes: GSU2608

Genes: GSU2381, GSU2608, GSU1828, GSU2027, GSU2025, GSU2380, GSU2052, GSU2053, GSU1739, GSU1738, GSU0084, GSU1061, GSU1242, GSU3099, GSU0162, GSU2607, GSU2606, GSU2026, GSU2379, GSU2371

Subsystem: Tyrosine, Tryptophan, and Phenylalanine Metabolism